Ceftriaxone (cpd04084) in ModelSEED biochemistry

formula C18H16N8O7S3, charge -2, mass 553.0

Synonyms: Ceftriaxonum; biotrakson; ceftriaxona; ceftriazone; rocephin

KEGG C06683; MetaCyc CPD-12294

Formed in:
- H2O [inside] + ATP [inside] + Ceftriaxone [inside] => ADP [inside] + Phosphate [inside] + H+ [inside] + Ceftriaxone [outside] (rxn18708, EC 3.6.3.44)